A KEGG ortholog group

Functional classification:
- KEGG Orthology (KO) > Brite Hierarchies > Protein families: signaling and cellular processes > Cytoskeleton proteins
- Cytoskeleton proteins > Eukaryotic cytoskeleton proteins > Actin filaments / Microfilaments > Actin-binding proteins > Formins

The ortholog described above: FH2 domain-containing protein 1
KEGG ortholog K26412
Symbol: FHDC1, INF1

Genes in model organisms:
- Homo sapiens (human): FHDC1
- Mus musculus (house mouse): Fhdc1
- Rattus norvegicus (rat): Fhdc1
- Danio rerio (zebrafish): fhdc1

References:
- Young KG et al. INF1 is a novel microtubule-associated formin. Mol Biol Cell 19:5168-80 (2008) PMID:18815276
